A human gene variant entry

Variations:
* mutations; OmimVar: 138247

Networks:
* Neuroactive ligand signaling (nt06544)

Diseases:
* Neurodevelopmental disorder with language impairment and behavioral abnormalities (H02887)

The variant described above: GRIA2 mutation
KEGG variant 2891v1, Homo sapiens
Type: Loss of function
Gene: GRIA2  glutamate receptor 2 isoform 1 precursor

References:
* Salpietro V et al. AMPA receptor GluA2 subunit defects are a cause of neurodevelopmental disorders. Nat Commun 10:3094 (2019) doi:10.1038/s41467-019-10910-w
